Text mining of the figure suggests these Homo sapiens genes: ATM, ATR, CDS1

Caption: Evolutionary conservation of the DNA damage and the replication checkpoints. In mammalian systems, the DNA damage pathway reaches HuCds1 through ATM, but the DNA replication block pathway reaches HuCds1 through another kinase, possibly ATR (see text for details). Because the proposed role of ATR in the replication block pathway has not been demonstrated, it is tentatively placed in parentheses. With severe DNA damage, PI-3 kinases such as DNA-PK or ATR may activate HuCds1 as well (see text for details). Kinases containing FHA domains are indicated with large bold characters.
Paper: A human Cds1-related kinase that functions downstream of ATM protein in the cellular response to DNA damage. Alexandra L. Brown, et al. Proc Natl Acad Sci U S A. 1999 Mar 30;96(7):3745-3750. PMC22365, Figure 5
Pathway figure: Evolutionary conservation of the DNA damage and the replication checkpoints
